MNXR136753: R08402

Reaction: Ginkgolide A (MNXM1363891) = ent-copalyl diphosphate (MNXM720)
Not balanced or not checked.
Compounds:
- Ginkgolide A (MNXM1363891; seedM:cpd04765), C20H24O9, charge 0, SMILES C[C@@H]1C(=O)O[C@H]2CC34[C@H]5C[C@@H](C(C)(C)C)C36[C@@H](OC(=O)[C@@H]6O)O[C@@]4(C(=O)O5)[C@]21O
- ent-copalyl diphosphate (MNXM720; chebi:58553), C20H33O7P2, charge -3, SMILES C=C1CC[C@@H]2C(C)(C)CCC[C@@]2(C)[C@@H]1CC/C(C)=C/COP(=O)([O-])OP(=O)([O-])[O-]

The same reaction in each source database:
- ModelSEED rxn11911 (R08402): Copalyl diphosphate = Ginkgolide A
